# mmu-miR-686

Organism: Mus musculus
Source: miRTarBase
Content: experimentally tested microRNA to target interactions; genes are those of the organism named

Weak evidence from HITS-CLIP, PMID 21258322 (13):
1810030O07Rik, Amy2a2, Amy2a3, Amy2a4, Cln8, Gabrb2, Intu, Nol11, Slc7a14, Terf2ip, Tfcp2l1, Tmem234, Utp23

Weak evidence from HITS-CLIP, PMID 23142080 (19):
5730455P16Rik, Ammecr1l, Apbb2, B3galt1, Ceacam20, Ctdspl2, Kcnc3, Lig4, Lmna, Map3k1, Mbnl1, Mfap1a, Prf1, Raph1, Rsph4a, Slc22a15, Tenm2, Ubxn2b, Zfp641

Weak evidence from HITS-CLIP, PMID 23597149 (2):
Nfatc4 Spag7

Weak evidence from HITS-CLIP, PMID 25083871 (6):
- Atp2b1 (ATPase, Ca++ transporting, plasma membrane 1)
- Arhgef2 (Rho/Rac guanine nucleotide exchange factor 2)
- Cyth1 (cytohesin 1)
- Tbx2 (T-box 2)
- Rdh10 (retinol dehydrogenase 10 (all-trans))
- Rxfp3 (relaxin family peptide receptor 3)

Weak evidence from HITS-CLIP, PMID 26203562 (1):
Rbbp4
